MNXR96709: Chorismate synthase

Reaction: 5-O-(1-carboxyvinyl)-3-phosphoshikimate = chorismate + phosphate
Mass and charge balanced.
EC numbers: 4.2.3.5 (chorismate synthase)

The same reaction in each source database:
- BiGG CHORS (Chorismate synthase): Chorismate + Phosphate = 5-O-(1-Carboxyvinyl)-3-phosphoshikimate
- BiGG CHORS_1 (Chorismate synthase): Chorismate + H+ + Phosphate = 5-O-(1-Carboxyvinyl)-3-phosphoshikimate
- BiGG CHRS (Chorismate synthase): Chorismate + Phosphate = 5-O-(1-Carboxyvinyl)-3-phosphoshikimate
- KEGG R01714 (5-O-(1-carboxyvinyl)-3-phosphoshikimate phosphate-lyase (chorismate-forming)): 5-O-(1-Carboxyvinyl)-3-phosphoshikimate <=> Chorismate + Orthophosphate
- MetaCyc CHORISMATE-SYNTHASE-RXN: 5-enolpyruvoyl-shikimate 3-phosphate => phosphate + chorismate
- Rhea 21020: 5-O-(1-carboxyvinyl)-3-phosphoshikimate = chorismate + phosphate
- SABIO-RK 1826: 5-O-(1-Carboxyvinyl)-3-phosphoshikimate = Phosphate + Chorismate
- ModelSEED rxn01255 (5-O-(1-Carboxyvinyl)-3-phosphoshikimate phosphate-lyase (chorismate-forming); 5-O-(1-Carboxyvinyl)-3-phosphoshikimate phosphate-lyase; 5-O-(1-carboxyvinyl)-3-phosphoshikimate phosphate-lyase; 5-O-(1-carboxyvinyl)-3-phosphoshikimate phosphate-lyase (chorismate-forming); Chorismate synthase; R01714; chorismate synthase; chorismatesynthase): 5-O--1-Carboxyvinyl-3-phosphoshikimate = Phosphate + Chorismate
- ModelSEED rxn32460 (Chorismate synthase; 5-O-(1-Carboxyvinyl)-3-phosphoshikimate phosphate-lyase; 5-O-(1-Carboxyvinyl)-3-phosphoshikimate phosphate-lyase (chorismate-forming); 5-O-(1-carboxyvinyl)-3-phosphoshikimate phosphate-lyase; 5-O-(1-carboxyvinyl)-3-phosphoshikimate phosphate-lyase (chorismate-forming); chorismate synthase; chorismatesynthase; rxn217_p): 5-O--1-Carboxyvinyl-3-phosphoshikimate = Phosphate + Chorismate
- VMH CHORS: 5-O-(1-Carboxyvinyl)-3-phosphoshikimate => hydrogenphosphate + chorismate
